Synthesis of Biologically Relevant 1,2,3- and 1,3,4-Triazoles: From Classical Pathway to Green Chemistry
Synthesis of Biologically Relevant 1,2,3- and 1,3,4-Triazoles: From Classical Pathway to Green Chemistry. Lori Gonnet, et al. Molecules. 2021 Sep;26(18):5667. PMC8464795, S18

Synthesis of 1,2,4-triazole-3-thione 67 and 68.
